Metabolic syndrome
Key event 2145, AOP-Wiki

Level of organisation: Population
Upstream events: Increase, Insulin resistance

Part of:
- ERa inactivation alters mitochondrial functions and insulin signalling in skeletal muscle and leads to insulin resistance and metabolic syndrome (AOP 497, as adverse outcome)